E-cadherin signaling in keratinocytes
Source: NCI Pathway Interaction Database, through Pathway Commons. Organism: Homo sapiens.
The pairs below are inferred automatically from reactions and complexes. Any citations are for those, not for the pair itself.

Relations between its molecules:
- Ca ++ affects AJUBA [PMID 12417594]; CASR [PMID 8063817, 17041782, 17376781, 18065418]; CDH1; CTNNA1, CTNND1, JUP [PMID 11809840, 14610057]; CTNNB1 [PMID 11809840, 14610057, 24658506]; EGFR [PMID 7962096, 8596637, 8660958, 9595433, 10499523, 10969083 and 4 more]; FMN1 [PMID 14647292]; PIK3CA, PIK3R1 [PMID 14657280, 15872086, 17242406]; PIP5K1A [PMID 19158393]; RHOA [PMID 9029085, 9182672, 9600933, 10779358, 10980705, 11443056 and 17 more]; VASP [PMID 10660044, 14647292, 16613855, 18413140]; ZYX [PMID 10660044, 18413140].
- GTP affects FYN [PMID 11160627, 11230698, 11709084, 11726541, 11777936, 17349748 and 1 more].
- CDH1 changes the state of AJUBA [PMID 12417594]; EGFR [PMID 7962096, 8660958, 10969083, 12147707, 15057284]; FMN1 [PMID 14647292]; PIK3CA [PMID 15872086, 17242406]; PIP5K1A [PMID 19158393]; VASP [PMID 10660044, 14647292, 16613855, 18413140]; ZYX [PMID 10660044, 18413140].
- Each of CTNNA1, CTNNB1, CTNND1 changes the state of AJUBA [PMID 12417594]; EGFR [PMID 7962096, 8660958, 10969083, 12147707, 15057284]; FMN1 [PMID 14647292]; PIK3CA, PIK3R1 [PMID 14657280, 15872086, 17242406]; PIP5K1A [PMID 19158393]; VASP [PMID 10660044, 14647292, 16613855, 18413140]; ZYX [PMID 10660044, 18413140].
- EGFR changes the state of RAC1 [PMID 1374684, 1381348, 2466336, 2833705, 7543144, 7624799 and 194 more].
- FYN changes the state of CDH1, CTNNA1, CTNNB1 [PMID 9628900, 15872086, 17194753]; JUP [PMID 9628900, 14517306, 15872086, 18180459, 20190765, 21437283 and 1 more].
- JUP changes the state of AJUBA [PMID 12417594]; FMN1 [PMID 14647292]; PIK3CA, PIK3R1 [PMID 14657280, 15872086, 17242406]; PIP5K1A [PMID 19158393]; VASP [PMID 10660044, 14647292, 16613855, 18413140]; ZYX [PMID 10660044, 18413140].
- PIK3CA changes the state of AKT1 [PMID 1374684, 1381348, 1652056, 2466336, 2833705, 7543144 and 701 more]; AKT2 [PMID 1374684, 1381348, 1652056, 2466336, 2833705, 7543144 and 152 more]; PLCG1 [PMID 1374684, 1381348, 1656221, 2466336, 2833705, 7517665 and 145 more]; RAC1 [PMID 1374684, 1381348, 1652056, 2466336, 2833705, 7543144 and 277 more]; RHOA [PMID 1374684, 1381348, 2466336, 2833705, 7543144, 7624799 and 135 more].
- PIK3R1 changes the state of AKT1 [PMID 1372019, 1374684, 1381348, 1652056, 2466336, 2833705 and 1447 more]; AKT2 [PMID 1372019, 1374684, 1381348, 1652056, 2466336, 2833705 and 157 more]; PLCG1 [PMID 1372019, 1374684, 1381348, 1656221, 2466336, 2833705 and 150 more]; RAC1 [PMID 1372019, 1374684, 1381348, 1652056, 2466336, 2833705 and 351 more]; RHOA [PMID 1372019, 1374684, 1381348, 2466336, 2833705, 7479768 and 208 more].
- PIP5K1A changes the state of EXOC1 [PMID 17761530, 19158393]; GSN [PMID 8744948, 10559185, 11228159, 15247242, 17538019, 19158393].
- PLCG1 changes the state of ARFGAP1 [PMID 1319997, 1708307, 2558572, 3144974, 8125934, 8316840 and 23 more]; CALM1, CALM2, CALM3 [PMID 1319997, 1708307, 2558572, 3144974, 8125934, 8316840 and 25 more]; CHN2 [PMID 1319997, 1708307, 2558572, 3144974, 8125934, 8316840 and 23 more]; HRAS [PMID 1319997, 1379346, 1708307, 2558572, 3144974, 7637786 and 53 more]; KRAS [PMID 1319997, 1708307, 2558572, 3144974, 8125934, 8316840 and 25 more]; NFATC2 [PMID 1319997, 1708307, 2558572, 3144974, 8125934, 8316840 and 23 more]; NRAS [PMID 1319997, 1379346, 1708307, 2558572, 3144974, 8125934 and 33 more]; PRKCA [PMID 1319997, 1333955, 1644792, 1708307, 2550068, 2558572 and 62 more]; PRKCB [PMID 1319997, 1333955, 1644792, 1708307, 2550068, 2558572 and 54 more]; PRKCD [PMID 1319997, 1333955, 1644792, 1708307, 2550068, 2558572 and 63 more]; PRKCE [PMID 1319997, 1333955, 1644792, 1708307, 2550068, 2558572 and 54 more]; PRKCG [PMID 1319997, 1333955, 1644792, 1708307, 2550068, 2558572 and 45 more]; PRKCH [PMID 1319997, 1333955, 1644792, 1708307, 2550068, 2558572 and 42 more]; PRKCQ [PMID 1319997, 1333955, 1644792, 1708307, 2550068, 2558572 and 56 more]; PRRT2 [PMID 1319997, 1708307, 2558572, 3144974, 8125934, 8316840 and 24 more]; RASGRP1 [PMID 1319997, 1333955, 1644792, 1708307, 2550068, 2558572 and 57 more]; RASGRP2 [PMID 1319997, 1333955, 1644792, 1708307, 2550068, 2558572 and 51 more]; RRAS [PMID 1319997, 1708307, 2558572, 3144974, 8125934, 8316840 and 31 more]; TRPC3 [PMID 1319997, 1333955, 1644792, 1708307, 2550068, 2558572 and 52 more].
- RAC1 changes the state of RHOA [PMID 1374684, 1381348, 2466336, 2833705, 7543144, 7624799 and 135 more].
- SRC changes the state of CDH1 [PMID 8081883, 9628900, 10593980, 11279024, 11836526, 12571228 and 14 more]; CTNNA1 [PMID 8081883, 9628900, 10593980, 11279024, 11836526, 12571228 and 5 more]; CTNNB1 [PMID 9628900, 10593980, 11279024, 11836526, 12571228, 12740122 and 27 more]; CTNND1 [PMID 8081883, 9628900, 10593980, 11279024, 11836526, 12571228 and 5 more]; JUP [PMID 8081883, 9628900, 14517306, 15872086].
- ZYX changes the state of VASP [PMID 10660044, 14647292, 16613855, 18413140, 19690217].
- Each of CASR, RHOA controls phosphorylation of FYN [PMID 11777936, 18065418].
- Each of CDH1, CTNNA1, CTNNB1, CTNND1, JUP controls phosphorylation of EGFR [PMID 10969083, 12147707]; PIK3R1 [PMID 15872086, 17242406].
- FYN controls phosphorylation of CTNND1 [PMID 9628900, 15872086, 17194753].
- SRC controls phosphorylation of CTNND1 [PMID 9628900, 15872086].
- FYN controls transport of CDH1, CTNNA1, CTNNB1, CTNND1, JUP [PMID 9628900, 15872086].
- SRC controls transport of CDH1, CTNND1 [PMID 8081883, 9628900, 10593980, 11279024, 11836526, 12571228 and 3 more]; CTNNA1 [PMID 8081883, 9628900, 10593980, 11279024, 11836526, 12571228 and 4 more]; CTNNB1 [PMID 9628900, 10593980, 11279024, 11836526, 12571228, 15872086 and 1 more]; JUP [PMID 8081883, 9628900, 14517306, 15872086].
- PIP5K1A catalyses a step that precedes the step catalysed by PIK3CA [PMID 164238, 1374684, 1381348, 1652056, 2170402, 2174051 and 178 more]; PIK3R1 [PMID 164238, 1372019, 1374684, 1381348, 1652056, 2170402 and 180 more]; PLCG1 [PMID 164238, 1319997, 1333955, 1644792, 1708307, 2167438 and 81 more].
- PLCG1 controls production of 1D-myo-inositol 1,4,5-trisphosphate [PMID 1319997, 1708307, 2558572, 3144974, 7486687, 8050374 and 34 more].
- Found in complexes with one another: CDH1, CTNNA1, CTNNB1, CTNND1 [PMID 11113628, 14718571, 14993280, 16038619, 16184169, 25466890 and 1 more].
- Found in complexes with one another: CDH1, CTNNA1, CTNND1, JUP [PMID 11113628].
- Found in complexes with one another: PIK3CA, PIK3R1 [PMID 10372961, 10508235, 11114738, 13678960, 14681455, 15689573 and 7 more].

Genes (44): AJUBA, AKT1, AKT2, ARFGAP1, CALM1, CALM2, CALM3, CASR, CDH1, CHN2, CTNNA1, CTNNB1, CTNND1, EGFR, EXOC1, FMN1, FYN, GSN, HRAS, JUP, KRAS, NFATC2, NRAS, PIK3CA, PIK3R1, PIP5K1A, PLCG1, PRKCA, PRKCB, PRKCD, PRKCE, PRKCG, PRKCH, PRKCQ, PRRT2, RAC1, RASGRP1, RASGRP2, RHOA, RRAS, SRC, TRPC3, VASP, ZYX
Small molecules (3): 1D-myo-inositol 1,4,5-trisphosphate; Ca ++; GTP